A mathematical model

Component membrane
  values: Vr = -85 millivolt, Vth = -75 millivolt, Vp = 15 millivolt, Cm = 0.01 microF per mm2
  d(Vm)/dtime = (-I_ion) / Cm
  u = (Vm - Vr) / (Vp - Vr)
Component ionic_current
  values: c1 = 0.175 microA per mm2, c2 = 0.03 microA per mm2
  alpha = (Vth - Vr) / (Vp - Vr)
  I_ion = c1 * u * (u - alpha) * (u - 1) + c2 * v
Component recovery_variable
  values: b = 0.011 per millisecond, d = 0.55
  d(v)/dtime = b * (u - d * v)

This is The FitzHugh-Nagumo Simplified Cardiac Myocyte Model (CellML model).

Publication: PMID 8796189, PMID 7927397

This is the original unchecked version of the model imported from the previous CellML model repository, 24-Jan-2006.
Often it is not necessary to model the ionic currents of a cell with the accuracy and complexity inherent in the biophysically based models. With a view to investigating phenomena on a larger spatial and temporal scale, several ionic current models have been developed that do not seek to model subcellular processes but only to provide an action potential at a minimal computational cost.
The FitzHugh-Nagumo model (1961) is based on the cubic excitation model (see The Polynomial Model, 1975), but it also includes a recovery variable so both depolarisation and repolarisation can be modelled. In 1994, Rogers and McCulloch modified the original model to generate a more realistic action potential. The velocity of the upstroke was increased and the large hyperpolarisation at the end of the recovery phase was removed. The model parameters were also updated. In 1996, this form of the already modified FitzHugh_Nagumo model was further updated by Aliev and Panfilov. They altered the equation which modelled the change of the recovery variable to provide a more realistic restitution period and to allow for reentrant phenomena.
The complete original paper references are cited below:
Impulses and physiological states in theoretical models of nerve membrane, FitzHugh, R.A., 1961, Biophys. J. , 1, 445-466.
An active pulse transmission line simulating nerve axon, Nagumo, J., Animoto, S., Yoshizawa, S., 1962, Proc. Inst. Radio Engineers, 50, 2061-2070.
A collocation-Galerkin finite element model of cardiac action potential propagation, Rogers, J.M., McCulloch, A.D., 1994a, IEEE Trans. Biomed. Eng. , 41, 743-757.
A simple two-variable model of cardiac excitation, Aliev, R.R. and Panfilov, A.V., 1996, Chaos, Solitons and Fractals , 7, 293-301. PubMed ID: 8796189
The raw CellML description of the simplified cardiac myocyte models can be downloaded in various formats as described in . For an example of a more complete documentation for an electrophysiological model, see The Hodgkin-Huxley Squid Axon Model, 1952.